BioModels MODEL1111240000: Huthmacher2010_MetabolicNetwork_P.falciparum (part 4 of 9)

Publication: PMID 20807400

This model is from the article:
Antimalarial drug targets in Plasmodium falciparum predicted by stage-specific metabolic network analysis.
Huthmacher C, Hoppe A, Bulik S, Holzhütter HG. BMC Syst Biol. 2010 Aug 31;4:120. 20807400 ,
Abstract:
BACKGROUND:
Despite enormous efforts to combat malaria the disease still afflicts up to half a billion people each year of which more than one million die. Currently no approved vaccine is available and resistances to antimalarials are widely spread. Hence, new antimalarial drugs are urgently needed. RESULTS:
Here, we present a computational analysis of the metabolism of Plasmodium falciparum, the deadliest malaria pathogen. We assembled a compartmentalized metabolic model and predicted life cycle stage specific metabolism with the help of a flux balance approach that integrates gene expression data. Predicted metabolite exchanges between parasite and host were found to be in good accordance with experimental findings when the parasite's metabolic network was embedded into that of its host (erythrocyte). Knock-out simulations identified 307 indispensable metabolic reactions within the parasite. 35 out of 57 experimentally demonstrated essential enzymes were recovered and another 16 enzymes, if additionally the assumption was made that nutrient uptake from the host cell is limited and all reactions catalyzed by the inhibited enzyme are blocked. This predicted set of putative drug targets, shown to be enriched with true targets by a factor of at least 2.75, was further analyzed with respect to homology to human enzymes, functional similarity to therapeutic targets in other organisms and their predicted potency for prophylaxis and disease treatment. CONCLUSIONS:
The results suggest that the set of essential enzymes predicted by our flux balance approach represents a promising starting point for further drug development.

13. R01251_c: NADP+ [cytosol] + L-Proline [cytosol] <=> (S)-1-Pyrroline-5-carboxylate + NADPH [cytosol] + H+ [cytosol]
14. T151: H+ [cytosol] + L-Cysteine [cytosol] <=> L-Cysteine [apicoplast] + H+ [apicoplast]
15. R00796_m: NADP+ [mitochondrion] + Nitrite [mitochondrion] + H2O [mitochondrion] <=> NADPH [mitochondrion] + H+ [mitochondrion] + Nitrate [mitochondrion]
16. R02662_m: Enzyme N6-(dihydrolipoyl)lysine [mitochondrion] + 2-Methylpropanoyl-CoA <=> CoA [mitochondrion] + [Dihydrolipoyllysine-residue (2-methylpropanoyl)transferase]S-(2-methylpropanoyl)dihydrolipoyllysine
17. Q00146_a: H2O [apicoplast] + XDP [apicoplast] <=> Orthophosphate [apicoplast] + Xanthosine 5'-phosphate [apicoplast]
18. R00926_c: CoA [cytosol] + Propinol adenylate <=> AMP [cytosol] + Propanoyl-CoA [cytosol]
19. Q00091_m: 2'-Hydroxygenistein [mitochondrion] + Dimethylallyl diphosphate [mitochondrion] <=> Pyrophosphate [mitochondrion] + 2,3-dehydrokievitone [mitochondrion]
20. R04535_a: (3R)-3-Hydroxydecanoyl-[acyl-carrier protein] [apicoplast] <=> trans-Dec-2-enoyl-[acp] [apicoplast] + H2O [apicoplast]
21. R03651_c: tRNA(Gln) [cytosol] + ATP [cytosol] + L-Glutamate [cytosol] <=> L-Glutamyl-tRNA(Gln) [cytosol] + Pyrophosphate [cytosol] + AMP [cytosol]
22. R01528_c: 6-Phospho-D-gluconate + NADP+ [cytosol] <=> NADPH [cytosol] + D-Ribulose 5-phosphate + H+ [cytosol] + CO2 [cytosol]
23. R07618_a: NAD+ [apicoplast] + Enzyme N6-(dihydrolipoyl)lysine [apicoplast] <=> NADH [apicoplast] + H+ [apicoplast] + Enzyme N6-(lipoyl)lysine [apicoplast]
24. R02326_c: dCDP [cytosol] + ATP [cytosol] <=> dCTP [cytosol] + ADP [cytosol]
25. Q00137_er: Phosphatidylethanolamine [endoplasmic_reticulum] + ManAlpha1-2ManAlpha1-6ManAlpha1-4GlcN-PI-Palm [endoplasmic_reticulum] <=> EtN-P6-ManAlpha1-2ManAlpha1-6ManAlpha1-4GlcN-PI-Palm [endoplasmic_reticulum]
26. T332: Isopentenyl diphosphate [apicoplast] <=> Isopentenyl diphosphate [cytosol]
27. R00667_c: 2-Oxoglutarate [cytosol] + L-Ornithine [cytosol] <=> L-Glutamate [cytosol] + L-Glutamate 5-semialdehyde
28. Q00179_m: 0.31 ATP [mitochondrion] + 0.14 CTP [mitochondrion] + 0.14 GTP [mitochondrion] + 0.41 UTP [mitochondrion] <=> Pyrophosphate [mitochondrion] + mRNA_m
29. R00512_a: CMP [apicoplast] + ATP [apicoplast] <=> ADP [apicoplast] + CDP [apicoplast]
30. R00085_a: ATP [apicoplast] + 2 H2O [apicoplast] <=> AMP [apicoplast] + 2 Orthophosphate [apicoplast]
31. R04216_c: Dolichyl diphosphooligosaccharide [cytosol] + Protein asparagine [cytosol] <=> Dolichyl diphosphate [cytosol] + Glycoprotein with the oligosaccharide chain attached by N-glycosyllinkage to protein L-asparagine [cytosol]
32. R08163_a: Stearoyl-[acyl-carrier protein] [apicoplast] + H2O [apicoplast] <=> Acyl-carrier protein [apicoplast] + Octadecanoic acid [apicoplast]
33. R08219_c: L-Seryl-tRNA [cytosol] + Selenophosphate <=> Orthophosphate [cytosol] + L-Selenocysteinyl-tRNA
34. T355: S-Adenosyl-L-homocysteine [endoplasmic_reticulum] <=> S-Adenosyl-L-homocysteine [cytosol]
35. T86: L-Homocysteine [cytosol] <=> L-Homocysteine [cytosol_host]
36. R00235_c: CoA [cytosol] + ATP [cytosol] + Acetate <=> Acetyl-CoA [cytosol] + Pyrophosphate [cytosol] + AMP [cytosol]
37. R03943_m: S-Adenosyl-L-methionine [mitochondrion] + N-Methyltyramine [mitochondrion] <=> S-Adenosyl-L-homocysteine [mitochondrion] + Hordenine [mitochondrion]
38. T105: (9Z)-Octadecenoic acid [cytosol_host] <=> (9Z)-Octadecenoic acid [cytosol]
39. R00961_a: H2O [apicoplast] + IDP [apicoplast] <=> IMP [apicoplast] + Orthophosphate [apicoplast]
40. T270: L-Cysteine [cytosol] <=> L-Cysteine [mitochondrion]
41. R02059_c: N-Acetyl-D-glucosamine 6-phosphate + H2O [cytosol] <=> Acetate + D-Glucosamine 6-phosphate [cytosol]
42. T11: L-Alanine [cytosol_host] <=> L-Alanine [cytosol]
43. R00969_c: P1,P4-Bis(5'-uridyl) tetraphosphate + H2O [cytosol] <=> UMP [cytosol] + UTP [cytosol]
44. R07599_m: Thiamin diphosphate [mitochondrion] + 3-Methyl-2-oxobutanoic acid <=> 2-Methyl-1-hydroxypropyl-ThPP + CO2 [mitochondrion]
45. R03654_m: tRNA(Gly) [mitochondrion] + Glycine [mitochondrion] + ATP [mitochondrion] <=> Glycyl-tRNA(Gly) [mitochondrion] + Pyrophosphate [mitochondrion] + AMP [mitochondrion]
46. T364: (9Z)-Octadecenoic acid [apicoplast] <=> (9Z)-Octadecenoic acid [cytosol]
47. T377: GMP [cytosol] <=> GMP [apicoplast]
48. T247: tRNA(Val) [nucleus] <=> tRNA(Val) [cytosol]
49. R04125_m: S-Aminomethyldihydrolipoylprotein [mitochondrion] + Tetrahydrofolate [mitochondrion] <=> NH3 [mitochondrion] + Dihydrolipoylprotein [mitochondrion] + 5,10-Methylenetetrahydrofolate [mitochondrion]
50. Q00152_c: Ferriprotoporphyrin_IX [cytosol] + 2 Glutathione [cytosol] <=> Glutathione disulfide [cytosol] + Fe2+ [cytosol]
51. T122: ATP [cytosol] + H2O [cytosol] + Tripeptide [cytosol] <=> Tripeptide [golgi] + Orthophosphate [cytosol] + ADP [cytosol]
52. T99: 1,2-Diacyl-sn-glycerol [cytosol_host] <=> 1,2-Diacyl-sn-glycerol [cytosol]
53. R03656_m: ATP [mitochondrion] + L-Isoleucine [mitochondrion] + tRNA(Ile) [mitochondrion] <=> Pyrophosphate [mitochondrion] + L-Isoleucyl-tRNA(Ile) [mitochondrion] + AMP [mitochondrion]
54. R04533_a: (3R)-3-Hydroxybutanoyl-[acyl-carrier protein] [apicoplast] + NADP+ [apicoplast] <=> Acetoacetyl-[acp] [apicoplast] + H+ [apicoplast] + NADPH [apicoplast]
55. T178: Coproporphyrinogen III [apicoplast] <=> Coproporphyrinogen III [cytosol]
56. R01512_c: 3-Phospho-D-glycerate + ATP [cytosol] <=> ADP [cytosol] + 3-Phospho-D-glyceroyl phosphate [cytosol]
57. T289: tRNA(Asn) [cytosol] <=> tRNA(Asn) [mitochondrion]
58. Q00062_c: Glutaredoxin disulfide + 2 Glutathione [cytosol] <=> Glutaredoxin + Glutathione disulfide [cytosol]
59. R02098_c: ATP [cytosol] + dUMP [cytosol] <=> dUDP [cytosol] + ADP [cytosol]
60. T254: CTP [cytosol] <=> CTP [mitochondrion]
61. R06971_c: H2O [cytosol] + N-Cyclopropylammeline <=> NH3 [cytosol] + N-Cyclopropylammelide
62. T231: tRNA(Asn) [nucleus] <=> tRNA(Asn) [cytosol]
63. T221: dGTP [cytosol] <=> dGTP [nucleus]
64. R02746_a: 1-Acyl-sn-glycero-3-phosphocholine [apicoplast] + H2O [apicoplast] <=> sn-glycero-3-Phosphocholine [apicoplast] + Fatty acid [apicoplast]
65. R03316_m: Enzyme N6-(lipoyl)lysine [mitochondrion] + 3-Carboxy-1-hydroxypropyl-ThPP <=> Thiamin diphosphate [mitochondrion] + [Dihydrolipoyllysine-residue succinyltransferase]S-succinyldihydrolipoyllysine
66. R00156_c: UDP [cytosol] + ATP [cytosol] <=> ADP [cytosol] + UTP [cytosol]
67. R05884_a: 1-Hydroxy-2-methyl-2-butenyl 4-diphosphate + H+ [apicoplast] + NADPH [apicoplast] <=> Isopentenyl diphosphate [apicoplast] + NADP+ [apicoplast] + H2O [apicoplast]
68. T191: NH3 [cytosol] <=> NH3 [cytosol_host]
69. R00566_c: L-Arginine [cytosol] <=> Agmatine + CO2 [cytosol]
70. R03362_c: 1-Phosphatidyl-D-myo-inositol + ATP [cytosol] <=> 1-Phosphatidyl-1D-myo-inositol 3-phosphate + ADP [cytosol]
71. R02301_c: ATP [cytosol] + 5-Formyltetrahydrofolate [cytosol] <=> 5,10-Methenyltetrahydrofolate [cytosol] + Orthophosphate [cytosol] + ADP [cytosol]
72. R01138_c: Pyruvate [cytosol] + dATP [cytosol] <=> Phosphoenolpyruvate [cytosol] + dADP [cytosol]
73. R04216_a: Dolichyl diphosphooligosaccharide [apicoplast] + Protein asparagine [apicoplast] <=> Glycoprotein with the oligosaccharide chain attached by N-glycosyllinkage to protein L-asparagine [apicoplast] + Dolichyl diphosphate [apicoplast]
74. R02035_c: H2O [cytosol] + D-Glucono-1,5-lactone 6-phosphate <=> 6-Phospho-D-gluconate
75. T196: Thymidine [cytosol_host] <=> Thymidine [cytosol]
76. R01716_c: L-Glutamine [cytosol] + Chorismate <=> L-Glutamate [cytosol] + 4-Amino-4-deoxychorismate
77. R01248_c: NAD+ [cytosol] + L-Proline [cytosol] <=> (S)-1-Pyrroline-5-carboxylate + H+ [cytosol] + NADH [cytosol]
78. R04537_c: (3R)-3-Hydroxyoctanoyl-[acyl-carrier protein] [cytosol] <=> H2O [cytosol] + trans-Oct-2-enoyl-[acp] [cytosol]
79. R07601_m: Thiamin diphosphate [mitochondrion] + 4-Methyl-2-oxopentanoate [mitochondrion] <=> CO2 [mitochondrion] + 3-Methyl-1-hydroxybutyl-ThPP
80. R01185_c: Inositol 1-phosphate + H2O [cytosol] <=> myo-Inositol + Orthophosphate [cytosol]
81. Q00114_c: Tetrahydrofolyl-[Glu](n) + L-Serine [cytosol] <=> Glycine [cytosol] + 5,10-methylenetetrahydrofolate polyglutamate
82. Q00015_m: 4 Cytochrome c [mitochondrion] + Oxygen [mitochondrion] <=> 4 Cytochrome c oxidized [mitochondrion] + H+-pumped [mitochondrion] + 2 H2O [mitochondrion]
83. R01007_c: Dolichyl phosphate [cytosol] + UDP-N-acetyl-D-glucosamine [cytosol] <=> N-Acetyl-D-glucosaminyldiphosphodolichol + UMP [cytosol]
84. Q00147_m: Thioredoxin [mitochondrion] + H2O2 [mitochondrion] <=> Oxidized thioredoxin [mitochondrion] + 2 H2O [mitochondrion]
85. T132: ATP [cytosol] + H2O [cytosol] + Calcium [cytosol] <=> Calcium [food_vacuole] + Orthophosphate [cytosol] + ADP [cytosol]
86. R07459_a: ATP [apicoplast] + C15810 [apicoplast] <=> Pyrophosphate [apicoplast] + C15813 [apicoplast]
87. R01398_a: L-Ornithine [apicoplast] + Carbamoyl phosphate [apicoplast] <=> L-Citrulline [apicoplast] + Orthophosphate [apicoplast]
88. R04546_c: Chenodeoxycholoyl-CoA + Propanoyl-CoA [cytosol] <=> 3alpha,7alpha-Dihydroxy-5beta-cholestanoyl-CoA + CoA [cytosol]
89. R02413_c: NADP+ [cytosol] + Shikimate <=> 3-Dehydroshikimate + NADPH [cytosol] + H+ [cytosol]
90. T203: L-Methionine [food_vacuole] <=> L-Methionine [cytosol]
91. T350: NAD+ [cytosol] <=> NAD+ [mitochondrion]
92. T308: tRNA(Arg) [cytosol] <=> tRNA(Arg) [apicoplast]
93. T387: ADP [cytosol] <=> ADP [nucleus]
94. R00351_m: CoA [mitochondrion] + Citrate <=> Oxaloacetate [mitochondrion] + H2O [mitochondrion] + Acetyl-CoA [mitochondrion]
95. R01201_c: ATP [cytosol] + N-Acetyl-D-glucosamine [cytosol] <=> N-Acetyl-D-glucosamine 6-phosphate + ADP [cytosol]
96. R00155_er: UDP [endoplasmic_reticulum] + H2O [endoplasmic_reticulum] <=> Orthophosphate [endoplasmic_reticulum] + UMP [endoplasmic_reticulum]
97. R06871_c: H2O [cytosol] + Choline phosphate <=> Choline [cytosol] + Orthophosphate [cytosol]
98. R03648_c: ATP [cytosol] + L-Asparagine [cytosol] + tRNA(Asn) [cytosol] <=> L-Asparaginyl-tRNA(Asn) [cytosol] + Pyrophosphate [cytosol] + AMP [cytosol]
99. R03544_a: NADH [apicoplast] + H+ [apicoplast] + Butanal <=> 1-Butanol + NAD+ [apicoplast]
100. R04921_a: CMP-2-aminoethylphosphonate [apicoplast] + N-Acylsphingosine [apicoplast] <=> CMP [apicoplast] + Ceramide 2-aminoethylphosphonate [apicoplast]
101. R05030_c: Undecaprenyl-diphospho-N-acetylmuramoyl-(N-acetylglucosamine)-L-alanyl-gamma-D-glutamyl-L-lysyl-D-alanyl-D-alanine + ATP [cytosol] + NH3 [cytosol] <=> Undecaprenyl-diphospho-N-acetylmuramoyl-(N-acetylglucosamine)-L-alanyl-D-isoglutaminyl-L-lysyl-D-alanyl-D-alanine + Orthophosphate [cytosol] + ADP [cytosol]
102. R02100_c: H2O [cytosol] + dUTP [cytosol] <=> Pyrophosphate [cytosol] + dUMP [cytosol]
103. R04771_c: ATP [cytosol] + H2O [cytosol] + Selenomethionine [cytosol] <=> Pyrophosphate [cytosol] + Se-Adenosylselenomethionine + Orthophosphate [cytosol]
104. T358: S-Adenosyl-L-homocysteine [golgi] <=> S-Adenosyl-L-homocysteine [cytosol]
105. R00571_c: ATP [cytosol] + NH3 [cytosol] + UTP [cytosol] <=> CTP [cytosol] + Orthophosphate [cytosol] + ADP [cytosol]
106. T173: Acetyl-CoA [apicoplast] <=> Acetyl-CoA [cytosol]
107. Q00129_a: 2 Fe2+ [apicoplast] + protein-S-sulfanylcysteine [apicoplast] + Reduced ferredoxin [apicoplast] <=> Oxidized ferredoxin [apicoplast] + Protein L-cysteine [apicoplast] + Fe-S complex [apicoplast]
108. R01560_c: H2O [cytosol] + Adenosine [cytosol] <=> Inosine [cytosol] + NH3 [cytosol]
109. T381: AMP [cytosol] <=> AMP [nucleus]
110. Q00035_c: Apo-[carboxylase] + ATP [cytosol] + Biotin <=> AMP [cytosol] + Pyrophosphate [cytosol] + Holo-[carboxylase] [cytosol]
111. Q00172_n: 0.27 UTP [nucleus] + 0.28 GTP [nucleus] + 0.26 ATP [nucleus] + 0.19 CTP [nucleus] <=> Pyrophosphate [nucleus] + tRNA(Phe) [nucleus]
112. R03595_c: ATP [cytosol] + H2O [cytosol] + Selenide <=> AMP [cytosol] + Orthophosphate [cytosol] + Selenophosphate
113. T357: S-Adenosyl-L-homocysteine [nucleus] <=> S-Adenosyl-L-homocysteine [cytosol]
114. R06414_a: CoA [apicoplast] + 2,6-Dimethyl-5-methylene-3-oxo-heptanoyl-CoA <=> Propanoyl-CoA [apicoplast] + 3-Isopropylbut-3-enoyl-CoA
115. R03027_c: (R)-3-Hydroxybutanoyl-CoA [cytosol] <=> Crotonoyl-CoA + H2O [cytosol]
116. R04014_a: Dodecanoyl-[acyl-carrier protein] + H2O [apicoplast] <=> Dodecanoic acid [apicoplast] + Acyl-carrier protein [apicoplast]
117. T100: Dodecanoic acid [cytosol_host] <=> Dodecanoic acid [cytosol]
118. R06261_c: G10597_c + Dolichyl phosphate D-mannose [cytosol] <=> Dolichyl phosphate [cytosol] + (alpha-D-Mannosyl)8-beta-D-mannosyl-diacetylchitobiosyldiphosphodolichol
119. R01470_c: H2O [cytosol] + sn-glycero-3-Phosphoethanolamine [cytosol] <=> sn-Glycerol 3-phosphate [cytosol] + Ethanolamine [cytosol]
120. Q00061_c: Aminoimidazole ribotide <=> 4-Amino-2-methyl-5-phosphomethylpyrimidine
121. R05615_m: 4-Hydroxybenzoate [mitochondrion] + all-trans-Octaprenyl diphosphate <=> Pyrophosphate [mitochondrion] + 3-Octaprenyl-4-hydroxybenzoate
122. R02101_c: 5,10-Methylenetetrahydrofolate [cytosol] + dUMP [cytosol] <=> Dihydrofolate + dTMP [cytosol]
123. Q00008_c: Oxidized ferredoxin [cytosol] + 2 L-Glutamate [cytosol] <=> L-Glutamine [cytosol] + 2-Oxoglutarate [cytosol] + 2 H+ [cytosol] + Reduced ferredoxin [cytosol]
124. T167: Glycine [cytosol] <=> Glycine [mitochondrion]
125. T256: GTP [cytosol] <=> GTP [mitochondrion]
126. R03236_c: ATP [cytosol] + D-Tagatose 6-phosphate <=> D-Tagatose 1,6-bisphosphate + ADP [cytosol]
127. R02528_a: Methylglyoxal [apicoplast] + H+ [apicoplast] + NADPH [apicoplast] <=> Hydroxyacetone + NADP+ [apicoplast]
128. R06970_c: Cyromazine + H2O [cytosol] <=> NH3 [cytosol] + N-Cyclopropylammeline
129. Q00096_a: Dihydrolipoate [apicoplast] + NAD+ [apicoplast] <=> NADH [apicoplast] + H+ [apicoplast] + Lipoate [apicoplast]
130. R06869_c: S-Adenosyl-L-methionine [cytosol] + Phosphodimethylethanolamine <=> S-Adenosyl-L-homocysteine [cytosol] + Choline phosphate
131. R01220_c: 5,10-Methylenetetrahydrofolate [cytosol] + NADP+ [cytosol] <=> NADPH [cytosol] + 5,10-Methenyltetrahydrofolate [cytosol] + H+ [cytosol]
132. Q00005_c: 3 Oxidized ferredoxin [cytosol] + 2 H2O [cytosol] + NH3 [cytosol] <=> Nitrite [cytosol] + 6 H+ [cytosol] + 3 Reduced ferredoxin [cytosol]
133. Q00188_a: 0.2482 Oleoyl-CoA [apicoplast] + 0.3232 Palmitoyl-CoA [apicoplast] + 0.1233 Linoleoyl-CoA [apicoplast] + 0.1327 Stearoyl-CoA [apicoplast] + 0.0214 (9Z)-Hexadecenoyl-CoA [apicoplast] <=> 0.8488 Acyl-CoA [apicoplast]
134. Q00028_c: Canavanine + H2O [cytosol] <=> L-Canaline + Urea
135. Q00102_c: Dihydrolipoamide [cytosol] + FAD [cytosol] <=> FADH2 [cytosol] + Lipoamide [cytosol]
136. T216: L-Arginine [food_vacuole] <=> L-Arginine [cytosol]
137. R01712_c: Pyruvate [cytosol] + Pyridoxamine <=> L-Alanine [cytosol] + Pyridoxal [cytosol]
138. Q00012_c: ATP [cytosol] + L-Glutamate [cytosol] <=> Tetrahydrofolyl-[Glu](n) + Orthophosphate [cytosol] + ADP [cytosol]
139. Q00090_c: Genistein [cytosol] + Dimethylallyl diphosphate [cytosol] <=> Pyrophosphate [cytosol] + Wighteone [cytosol]
140. T21: L-Tyrosine [cytosol_host] <=> L-Tyrosine [cytosol]
141. T90: Riboflavin [cytosol_host] <=> Riboflavin [cytosol]
142. R08238_c: 5-Phospho-alpha-D-ribose 1-diphosphate [cytosol] + C16614_c <=> Pyrophosphate [cytosol] + C16615_c
143. R02037_c: S-Adenosyl-L-methionine [cytosol] + Ethanolamine phosphate <=> S-Adenosyl-L-homocysteine [cytosol] + N-Methylethanolamine phosphate
144. R04568_c: (3R)-3-Hydroxytetradecanoyl-[acyl-carrier protein] [cytosol] <=> H2O [cytosol] + trans-Tetradec-2-enoyl-[acp] [cytosol]
145. R00925_c: Propanoate + CoA [cytosol] + ATP [cytosol] <=> Pyrophosphate [cytosol] + AMP [cytosol] + Propanoyl-CoA [cytosol]
146. R02164_m: Ubiquinone [mitochondrion] + Succinate <=> Ubiquinol [mitochondrion] + Fumarate [mitochondrion]
147. R03503_c: 2-Amino-4-hydroxy-6-hydroxymethyl-7,8-dihydropteridine + ATP [cytosol] <=> AMP [cytosol] + 2-Amino-7,8-dihydro-4-hydroxy-6-(diphosphooxymethyl)pteridine
148. R00157_c: AMP [cytosol] + UTP [cytosol] <=> UDP [cytosol] + ADP [cytosol]
149. R02918_m: tRNA(Tyr) [mitochondrion] + L-Tyrosine [mitochondrion] + ATP [mitochondrion] <=> Pyrophosphate [mitochondrion] + L-Tyrosyl-tRNA(Tyr) [mitochondrion] + AMP [mitochondrion]
150. R01221_m: Glycine [mitochondrion] + NAD+ [mitochondrion] + Tetrahydrofolate [mitochondrion] <=> NH3 [mitochondrion] + NADH [mitochondrion] + CO2 [mitochondrion] + H+ [mitochondrion] + 5,10-Methylenetetrahydrofolate [mitochondrion]
151. R07768_a: 2 Sulfur [apicoplast] + 2 S-Adenosyl-L-methionine [apicoplast] + Octanoyl-[acp] [apicoplast] <=> Lipoyl-[acp] [apicoplast] + 2 5'-Deoxyadenosine [apicoplast] + 2 L-Methionine [apicoplast]
152. R01159_m: L-Histidine [mitochondrion] + S-Adenosyl-L-methionine [mitochondrion] <=> N(pi)-Methyl-L-histidine [mitochondrion] + S-Adenosyl-L-homocysteine [mitochondrion]
153. Q00010_m: N,N-Dimethylglycine [mitochondrion] + NAD+ [mitochondrion] + H2O [mitochondrion] <=> Sarcosine [mitochondrion] + NADH [mitochondrion] + Formaldehyde [mitochondrion] + H+ [mitochondrion]
154. R00229_c: CoA [cytosol] + ATP [cytosol] + Acetate <=> Acetyl-CoA [cytosol] + Orthophosphate [cytosol] + ADP [cytosol]
155. R03660_m: L-Phenylalanine [mitochondrion] + ATP [mitochondrion] + tRNA(Phe) [mitochondrion] <=> Pyrophosphate [mitochondrion] + AMP [mitochondrion] + L-Phenylalanyl-tRNA(Phe) [mitochondrion]
156. R03024_a: 4-Nitrophenyl phosphate [apicoplast] + H2O [apicoplast] <=> 4-Nitrophenol [apicoplast] + Orthophosphate [apicoplast]
157. T142: H+ [cytosol] + L-Lysine [cytosol] <=> H+ [apicoplast] + L-Lysine [apicoplast]
158. T208: L-Serine [food_vacuole] <=> L-Serine [cytosol]
159. R07390_c: 2 Phosphatidylglycerol [cytosol] <=> Cardiolipin [cytosol] + Glycerol [cytosol]
160. R04247_c: CTP [cytosol] + (2-Aminoethyl)phosphonate <=> Pyrophosphate [cytosol] + CMP-2-aminoethylphosphonate [cytosol]
161. R00794_m: Nitrite [mitochondrion] + NAD+ [mitochondrion] + H2O [mitochondrion] <=> NADH [mitochondrion] + H+ [mitochondrion] + Nitrate [mitochondrion]
162. R00842_c: sn-Glycerol 3-phosphate [cytosol] + NAD+ [cytosol] <=> H+ [cytosol] + Glycerone phosphate [cytosol] + NADH [cytosol]
163. T285: L-Glutamate [cytosol] <=> L-Glutamate [apicoplast]
164. R04536_a: (3R)-3-Hydroxyoctanoyl-[acyl-carrier protein] [apicoplast] + NADP+ [apicoplast] <=> H+ [apicoplast] + NADPH [apicoplast] + 3-Oxooctanoyl-[acp]
165. T146: H+ [cytosol] + L-Serine [cytosol] <=> L-Serine [apicoplast] + H+ [apicoplast]
166. R03652_m: ATP [mitochondrion] + L-Glutamine [mitochondrion] + tRNA(Gln) [mitochondrion] <=> Pyrophosphate [mitochondrion] + AMP [mitochondrion] + Glutaminyl-tRNA [mitochondrion]
167. R05614_m: 2-Octaprenyl-3-methyl-5-hydroxy-6-methoxy-1,4-benzoquinone + S-Adenosyl-L-methionine [mitochondrion] <=> S-Adenosyl-L-homocysteine [mitochondrion] + Ubiquinone [mitochondrion]
168. T399: 3',5'-Cyclic AMP [cytosol] <=> 3',5'-Cyclic AMP [nucleus]
169. R01221_c: Tetrahydrofolate [cytosol] + Glycine [cytosol] + NAD+ [cytosol] <=> 5,10-Methylenetetrahydrofolate [cytosol] + H+ [cytosol] + CO2 [cytosol] + NH3 [cytosol] + NADH [cytosol]
170. R03425_c: Glycine [cytosol] + Protein N6-(lipoyl)lysine [cytosol] <=> S-Aminomethyldihydrolipoylprotein [cytosol] + CO2 [cytosol]
171. T181: ATP [cytosol] + H2O [cytosol] + Fe-S complex [mitochondrion] <=> Orthophosphate [cytosol] + ADP [cytosol] + Fe-S complex [cytosol]
172. T250: dCTP [cytosol] <=> dCTP [mitochondrion]
173. R02142_c: Pyrophosphate [cytosol] + Xanthosine 5'-phosphate [cytosol] <=> 5-Phospho-alpha-D-ribose 1-diphosphate [cytosol] + Xanthine [cytosol]
174. R04496_a: Protein C-terminal S-farnesyl-L-cysteine [apicoplast] + S-Adenosyl-L-methionine [apicoplast] <=> Protein C-terminal S-farnesyl-L-cysteine methyl ester [apicoplast] + S-Adenosyl-L-homocysteine [apicoplast]
175. Q00118_a: CoA [apicoplast] + ATP [apicoplast] + Octadecanoic acid [apicoplast] <=> AMP [apicoplast] + Pyrophosphate [apicoplast] + Stearoyl-CoA [apicoplast]
176. R02654_c: 1-Phosphatidyl-D-myo-inositol + UDP-N-acetyl-D-glucosamine [cytosol] <=> UDP [cytosol] + N-Acetyl-D-glucosaminylphosphatidylinositol
177. T262: CTP [cytosol] <=> CTP [apicoplast]
178. Q00147_a: Thioredoxin [apicoplast] + H2O2 [apicoplast] <=> Oxidized thioredoxin [apicoplast] + 2 H2O [apicoplast]
179. R02485_c: Deoxycytidine + H2O [cytosol] <=> Deoxyuridine + NH3 [cytosol]
180. R01061_c: NAD+ [cytosol] + Orthophosphate [cytosol] + (2R)-2-Hydroxy-3-(phosphonooxy)-propanal [cytosol] <=> H+ [cytosol] + 3-Phospho-D-glyceroyl phosphate [cytosol] + NADH [cytosol]
181. R03659_c: ATP [cytosol] + L-Methionine [cytosol] + tRNA(Met) [cytosol] <=> Pyrophosphate [cytosol] + AMP [cytosol] + L-Methionyl-tRNA [cytosol]
182. R01159_a: L-Histidine [apicoplast] + S-Adenosyl-L-methionine [apicoplast] <=> S-Adenosyl-L-homocysteine [apicoplast] + N(pi)-Methyl-L-histidine [apicoplast]
183. R03291_c: NAD+ [cytosol] + trans-4-Hydroxy-L-proline <=> H+ [cytosol] + NADH [cytosol] + L-1-Pyrroline-3-hydroxy-5-carboxylate
184. T171: H2O2 [food_vacuole] <=> H2O2 [cytosol]
185. R04502_c: N,N'-Diacetylchitobiosyldiphosphodolichol + GDP-mannose [cytosol] <=> GDP [cytosol] + beta-D-Mannosyldiacetylchitobiosyldiphosphodolichol
186. R02814_a: Oleoyl-[acyl-carrier protein] [apicoplast] + H2O [apicoplast] <=> (9Z)-Octadecenoic acid [apicoplast] + Acyl-carrier protein [apicoplast]
187. Q00011_m: Sarcosine [mitochondrion] + NAD+ [mitochondrion] + H2O [mitochondrion] <=> Glycine [mitochondrion] + NADH [mitochondrion] + Formaldehyde [mitochondrion] + H+ [mitochondrion]
188. R04385_c: HCO3- [cytosol] + ATP [cytosol] + Holo-[carboxylase] [cytosol] <=> Carboxybiotin-carboxyl-carrier protein [cytosol] + Orthophosphate [cytosol] + ADP [cytosol]
189. T362: (9Z)-Hexadecenoic acid [apicoplast] <=> (9Z)-Hexadecenoic acid [cytosol]
190. R00570_m: CDP [mitochondrion] + ATP [mitochondrion] <=> CTP [mitochondrion] + ADP [mitochondrion]
191. T165: Potassium [cytosol] + ATP [cytosol] <=> Orthophosphate [cytosol] + ADP [cytosol] + Potassium [apicoplast]
192. R04952_a: Malonyl-[acyl-carrier protein] [apicoplast] + Butyryl-[acp] <=> 3-Oxohexanoyl-[acp] + CO2 [apicoplast] + Acyl-carrier protein [apicoplast]
193. R01005_er: Dolichyl phosphate [endoplasmic_reticulum] + UDP-glucose [endoplasmic_reticulum] <=> UDP [endoplasmic_reticulum] + Dolichyl beta-D-glucosyl phosphate [endoplasmic_reticulum]
194. T68: Potassium [cytosol_host] <=> Potassium [cytosol]
195. Q00123_c: Pyridoxamine phosphate + H2O [cytosol] <=> Orthophosphate [cytosol] + Pyridoxamine
196. R04559_c: 1-(5'-Phosphoribosyl)-5-amino-4-(N-succinocarboxamide)-imidazole <=> 1-(5'-Phosphoribosyl)-5-amino-4-imidazolecarboxamide + Fumarate [cytosol]
197. T205: L-Tyrosine [food_vacuole] <=> L-Tyrosine [cytosol]
198. R03652_a: tRNA(Gln) [apicoplast] + L-Glutamine [apicoplast] + ATP [apicoplast] <=> AMP [apicoplast] + Pyrophosphate [apicoplast] + Glutaminyl-tRNA [apicoplast]
199. R04448_c: 5-(2-Hydroxyethyl)-4-methylthiazole [cytosol] + ATP [cytosol] <=> 4-Methyl-5-(2-phosphoethyl)-thiazole [cytosol] + ADP [cytosol]
200. R02060_c: alpha-D-Glucosamine 1-phosphate <=> D-Glucosamine 6-phosphate [cytosol]
201. R02596_a: Coniferyl alcohol [apicoplast] <=> Guaiacyl lignin [apicoplast]
202. T154: L-Asparagine [cytosol] + H+ [cytosol] <=> L-Asparagine [apicoplast] + H+ [apicoplast]
203. T401: NADPH [cytosol] <=> NADPH [apicoplast]
204. R04724_a: Dodecanoyl-[acyl-carrier protein] + NAD+ [apicoplast] <=> NADH [apicoplast] + H+ [apicoplast] + trans-Dodec-2-enoyl-[acp] [apicoplast]
205. R06590_c: Aminofructose 6-phosphate + D-Ribose 5-phosphate [cytosol] <=> Iminoerythrose 4-phosphate + D-Sedoheptulose 7-phosphate
206. R08091_c: CoA [cytosol] + C16466_c <=> Acetyl-CoA [cytosol] + C16470_c
207. T267: L-Valine [cytosol] <=> L-Valine [mitochondrion]
208. T13: L-Aspartate [cytosol_host] <=> L-Aspartate [cytosol]
209. T245: tRNA(Thr) [nucleus] <=> tRNA(Thr) [cytosol]
210. R08245_c: 5-Phospho-alpha-D-ribose 1-diphosphate [cytosol] + Thioguanine <=> Pyrophosphate [cytosol] + C16619_c
211. R01651_m: CoA [mitochondrion] + NAD+ [mitochondrion] + 4-Methyl-2-oxopentanoate [mitochondrion] <=> NADH [mitochondrion] + 3-Methylbutanoyl-CoA [mitochondrion] + CO2 [mitochondrion] + H+ [mitochondrion]
212. R02055_c: Phosphatidylserine [cytosol] <=> Phosphatidylethanolamine [cytosol] + CO2 [cytosol]
213. R02590_c: CTP [cytosol] + N-Trimethyl-2-aminoethylphosphonate <=> CMP-N-trimethyl-2-aminoethylphosphonate + Pyrophosphate [cytosol]
214. R01067_c: (2R)-2-Hydroxy-3-(phosphonooxy)-propanal [cytosol] + D-Fructose 6-phosphate [cytosol] <=> D-Erythrose 4-phosphate + D-Xylulose 5-phosphate
215. R07618_c: Enzyme N6-(dihydrolipoyl)lysine [cytosol] + NAD+ [cytosol] <=> H+ [cytosol] + Enzyme N6-(lipoyl)lysine [cytosol] + NADH [cytosol]
216. R07895_c: Acetyl-CoA [cytosol] + OPC4-CoA <=> CoA [cytosol] + 3-Oxo-OPC6-CoA
217. Q00107_c: CoA [cytosol] + S-(2-Methylbutanoyl)-dihydrolipoamide <=> (S)-2-Methylbutanoyl-CoA [cytosol] + Dihydrolipoamide [cytosol]
218. Q00076_c: UDP-glucose [cytosol] + 4-Aminobenzoate [cytosol] <=> UDP [cytosol] + p-aminobenzoate-beta-D-glucopyranosyl ester
219. R01858_c: dGTP [cytosol] + Pyruvate [cytosol] <=> Phosphoenolpyruvate [cytosol] + dGDP [cytosol]
220. R01009_er: Dolichyl phosphate [endoplasmic_reticulum] + GDP-mannose [endoplasmic_reticulum] <=> GDP [endoplasmic_reticulum] + Dolichyl phosphate D-mannose [endoplasmic_reticulum]
221. Q00132_c: H+ [cytosol] + Dehydrodolichol diphosphate + NADH [cytosol] <=> NAD+ [cytosol] + Dolichyl diphosphate [cytosol]
222. Q00064_c: H2O [cytosol] + GDP-mannose [cytosol] <=> GDP [cytosol] + D-Mannose
223. R03654_c: Glycine [cytosol] + ATP [cytosol] + tRNA(Gly) [cytosol] <=> Pyrophosphate [cytosol] + AMP [cytosol] + Glycyl-tRNA(Gly) [cytosol]
224. T238: tRNA(Ile) [nucleus] <=> tRNA(Ile) [cytosol]
225. R03038_m: tRNA(Ala) [mitochondrion] + L-Alanine [mitochondrion] + ATP [mitochondrion] <=> Pyrophosphate [mitochondrion] + AMP [mitochondrion] + L-Alanyl-tRNA [mitochondrion]
226. R07168_c: NAD+ [cytosol] + 5-Methyltetrahydrofolate <=> 5,10-Methylenetetrahydrofolate [cytosol] + H+ [cytosol] + NADH [cytosol]
227. T5: Adenosine [cytosol_host] <=> Adenosine [cytosol]
228. T300: tRNA(Phe) [cytosol] <=> tRNA(Phe) [mitochondrion]
229. Q00096_m: Dihydrolipoate [mitochondrion] + NAD+ [mitochondrion] <=> NADH [mitochondrion] + Lipoate [mitochondrion] + H+ [mitochondrion]
230. R01312_c: H2O [cytosol] + Phosphatidylcholine [cytosol] <=> 1,2-Diacyl-sn-glycerol [cytosol] + Choline phosphate
231. Q00163_n: 0.3 UTP [nucleus] + 0.22 GTP [nucleus] + 0.31 ATP [nucleus] + 0.17 CTP [nucleus] <=> Pyrophosphate [nucleus] + tRNA(Cys) [nucleus]
232. T392: CDP [cytosol] <=> CDP [apicoplast]
233. Q00053_c: Tetrahydrofolyl-[Glu](n) + ATP [cytosol] + Formate [cytosol] <=> 10-Formyltetrahydrofolylpolyglutamate + Orthophosphate [cytosol] + ADP [cytosol]
234. R00760_c: ATP [cytosol] + D-Fructose [cytosol] <=> ADP [cytosol] + D-Fructose 6-phosphate [cytosol]
235. TB00001: ATP [cytosol] + Ubiquinone [mitochondrion] + GPI-protein [endoplasmic_reticulum] + Cardiolipin [cytosol] + mRNA_n [nucleus] + DNA [nucleus] + Protein [mitochondrion] + 1,2-Diacyl-sn-glycerol [cytosol] + Glycoprotein with the oligosaccharide chain attached by N-glycosyllinkage to protein L-asparagine [cytosol] + Phosphatidylethanolamine [cytosol] + active-cytochrome-c-reductase + active-glutathione-reductase [cytosol] + 3',5'-Cyclic AMP [cytosol] + Isopentenyl diphosphate [cytosol] + active-glyoxalase-II [cytosol] + Pyridoxal phosphate + Sphingomyelin + Phosphatidate [cytosol] + active-superoxide-dismutase [cytosol] + a S-geranylgeranyl protein [cytosol] + Protein N6-(lipoyl)lysine [mitochondrion] + Hemozoin + (9Z)-Octadecenoic acid [cytosol] + mRNA_m + Cholesterol [cytosol] + S-Adenosyl-L-methionine [cytosol] + DNA [apicoplast] + 1-Phosphatidyl-D-myo-inositol + Linoleate [cytosol] + Protein C-terminal S-farnesyl-L-cysteine methyl ester [cytosol] + active-thioredoxin-reductase + Protein [cytosol] + DNA [mitochondrion] + Thiamin diphosphate [cytosol] + active-superoxide-dismutase [food_vacuole] + Fe-S-protein [apicoplast] + Phosphatidylcholine [cytosol] + (9Z)-Hexadecenoic acid [cytosol] + Protein N6-[(R)-4-amino-2-hydroxybutyl]-L-lysine + Tetrahydrofolate [cytosol] + active-SAH-hydrolase + Octadecanoic acid [cytosol] + Fe-S-protein [cytosol] + Phosphatidylserine [cytosol] + CoA [cytosol] + NADP+ [cytosol] + H+-pumped [mitochondrion] + Hexadecanoic acid [cytosol] + Protein [apicoplast] + active-glutathione-transferase [cytosol] + Protein N6-(lipoyl)lysine [apicoplast] + active-superoxide-dismutase [mitochondrion] + NAD+ [cytosol] + mRNA_a + Triacylglycerol + Heme [mitochondrion] + FAD [cytosol] <=> Biomass_c